DEACETYL-CITRATE-LYASE (cpd26841) in ModelSEED biochemistry

MetaCyc DEACETYL-CITRATE-LYASE

Formed in:
- 6 H2O + CITRATE-LYASE <=> 6 Acetate + DEACETYL-CITRATE-LYASE (rxn19314, EC 3.1.2.16)
Consumed in:
- S-Acetylphosphopantetheine + DEACETYL-CITRATE-LYASE <=> Phosphopantetheine + CITRATE-LYASE (rxn17476, EC 2.3.1.49)
- ATP + Acetate + DEACETYL-CITRATE-LYASE <=> PPi + AMP + CITRATE-LYASE (rxn19313, EC 6.2.1.22)